NDUFA12
Type: protein
Organism: Homo sapiens
Identifier: Q9UI09
Protein name: NADH dehydrogenase [ubiquinone] 1 alpha subcomplex subunit 12

Curated causal relations that act on it:
1. CDK1 (Cyclin-dependent kinase 1) up-regulates the activity of NDUFA12 by phosphorylation at Thr120 (HKFNVTGtPEQYVPY), Thr142 (QEWIPPStPYK).
  Evidence (PMID 24746669): Here, we show that a fraction of cyclin B1/Cdk1 proteins localizes to the matrix of mitochondria and phosphorylates a cluster of mitochondrial proteins, including the complex I (CI) subunits in the respiratory chain. Cyclin B1/Cdk1-mediated CI phosphorylation enhances CI activity, whereas deficiency of such phosphorylation in each of the relevant CI subunits results in impairment of CI function. These results were confirmed by generating phosphorylation defective forms of the five CI subunits through substitutions of S/T residues with Alanine (A) on either Cdk1 optimal or minimal consensus motifs (T383 on NDUFV1, S105 on NDUFV3, S364 on NDUFS2, S55/S29/T5 on NDUFB6, and T142/T120 on NDUFA12). The mutation of Cdk1 consensus motifs severely diminished their phosphorylation
2. CyclinB/CDK1 (complex: CDK1, CCNB1) up-regulates the activity of NDUFA12 by phosphorylation at Thr120 (HKFNVTGtPEQYVPY), Thr142 (QEWIPPStPYK).
  Evidence (PMID 24746669): Here, we show that a fraction of cyclin B1/Cdk1 proteins localizes to the matrix of mitochondria and phosphorylates a cluster of mitochondrial proteins, including the complex I (CI) subunits in the respiratory chain. Cyclin B1/Cdk1-mediated CI phosphorylation enhances CI activity, whereas deficiency of such phosphorylation in each of the relevant CI subunits results in impairment of CI function. These results were confirmed by generating phosphorylation defective forms of the five CI subunits through substitutions of S/T residues with Alanine (A) on either Cdk1 optimal or minimal consensus motifs (T383 on NDUFV1, S105 on NDUFV3, S364 on NDUFS2, S55/S29/T5 on NDUFB6, and T142/T120 on NDUFA12). The mutation of Cdk1 consensus motifs severely diminished their phosphorylation